LINC01419 (Homo sapiens): relations recorded in Comparative Toxicogenomics Database

LINC01419 is affected by benzo[a]pyrene [PMID 32234424]; methylparaben [PMID 31745603].